Organism: Homo sapiens
Source: DisGeNet, disease

Members (3):
- COL2A1, POMC, TRPV4

Category: Aseptic Necrosis of Femur Head